Curated chemical-gene interactions, Comparative Toxicogenomics Database (part 3 of 8)
Organism: Mus musculus

- [Particulate Matter results in increased detection of oxidative stress] which results in increased abundance of the compound, in Lung (PMID 34147136)
- [Particulate Matter results in increased detection of oxidative stress] which results in increased abundance of the compound, in Macrophages, Cell Line, Transformed (PMID 37919797)
- [pirarubicin results in increased detection of oxidative stress] which results in increased abundance of the compound, in Myocytes, Cardiac, Cell Line, Transformed, Intracellular Space (PMID 37471631)
- PRKN protein affects the reaction [[Aflatoxin B1 results in increased detection of oxidative stress] which results in increased abundance of the compound], in Kidney (PMID 35304092)
- pyrrolidine dithiocarbamic acid inhibits the reaction [diisononyl phthalate promotes the reaction [[Fluorescein-5-isothiocyanate results in increased detection of oxidative stress] which results in increased abundance of the compound]], in Ear (PMID 27863430)
- pyrrolidine dithiocarbamic acid inhibits the reaction [diisononyl phthalate promotes the reaction [[Fluorescein-5-isothiocyanate results in increased detection of oxidative stress] which results in increased abundance of the compound]], in Spleen (PMID 27863430)
- Resveratrol inhibits the reaction [[Rotenone results in increased detection of oxidative stress] which results in increased abundance of the compound], in Microglia, Cell Line, Transformed (PMID 34391968)
- [Rotenone results in increased detection of oxidative stress] which results in increased abundance of the compound, in Microglia, Cell Line, Transformed (PMID 34391968)
- Silymarin inhibits the reaction [[Ethanol results in increased detection of oxidative stress] which results in increased abundance of the compound], in Liver (PMID 39862944)
- Sirolimus inhibits the reaction [[Alpha-Amanitin results in increased detection of oxidative stress] which results in increased abundance of the compound], in Liver, Cell Line, Tumor, Intracellular Space (PMID 35175747)
- [sodium arsenite results in increased detection of oxidative stress] which results in increased abundance of the compound, in Cerebellum (PMID 39720976)
- [sodium cyanate results in increased detection of oxidative stress] which results in increased abundance of the compound, in Neurons, Cell Line, Tumor (PMID 39608576)
- Taurine inhibits the reaction [[[lead acetate results in increased abundance of Lead] which results in increased detection of oxidative stress] which results in increased abundance of the compound], in Testis (PMID 36484981)
- Taurine inhibits the reaction [[[lead acetate results in increased abundance of Lead] which results in increased detection of oxidative stress] which results in increased abundance of the compound], in Spermatozoa (PMID 36484981)
- [Telbivudine results in increased detection of oxidative stress] which results in increased abundance of the compound, in Myoblasts, Cell Line, Mitochondria (PMID 37659625)
- timosaponin B-II inhibits the reaction [[Ethanol results in increased detection of oxidative stress] which results in increased abundance of the compound], in Liver (PMID 39862944)
- timosaponin B-II inhibits the reaction [[Ethanol results in increased detection of oxidative stress] which results in increased abundance of the compound], in Hepatocytes, Cell Line, Transformed (PMID 39862944)
- [Valproic Acid results in increased detection of oxidative stress] which results in increased abundance of the compound, in Liver (PMID 39147356)
- Vincamine inhibits the reaction [[1-Methyl-4-phenyl-1,2,3,6-tetrahydropyridine results in increased detection of oxidative stress] which results in increased abundance of the compound], in Substantia Nigra (PMID 38629493)
- XAV939 inhibits the reaction [[Diethylhexyl Phthalate results in increased detection of oxidative stress] which results in increased abundance of the compound], in Kidney Glomerulus, Podocytes, Cell Line, Transformed (PMID 39515621)
- [TLR4 protein affects the abundance of the compound] which affects ERK1 and ERK2 cascade, in Macrophages, Cell Line (PMID 24447977)
- [Vitamin K 3 inhibits the reaction [[1-Methyl-3-isobutylxanthine co-treated with Dexamethasone co-treated with INS1 protein] results in increased fat cell differentiation]] which results in increased abundance of the compound, in 3T3-L1 Cells, Adipocytes, Intracellular Space (PMID 33945810)
- [TLR4 protein affects the abundance of the compound] which affects I-kappaB kinase/NF-kappaB signaling, in Macrophages, Cell Line (PMID 24447977)
- [TLR4 protein affects the abundance of the compound] which affects JNK cascade, in Macrophages, Cell Line (PMID 24447977)
- [[[lead acetate results in increased abundance of Lead] which results in increased positive regulation of reactive oxygen species metabolic process] which results in increased abundance of the compound] which results in increased microglial cell activation, in Microglia, Cell Line (PMID 36308466)
- [Acetylcysteine results in decreased abundance of the compound] which affects negative regulation of glucose import, in Lung, Cell Line, Tumor (PMID 24221993)
- [diallyl trisulfide results in increased negative regulation of reactive oxygen species biosynthetic process] which results in decreased abundance of the compound, in Motor Neurons, Cell Line (PMID 30317421)
- [theaflavin-3,3'-digallate results in increased negative regulation of reactive oxygen species biosynthetic process] which results in decreased abundance of the compound, in Ovary (PMID 34925699)
- [[Dexamethasone co-treated with TNFSF11 protein] results in increased osteoclast differentiation] which results in increased abundance of the compound, in Bone Marrow, Monocytes, Cells, Cultured, Intracellular Space (PMID 39393751)
- Ribostamycin inhibits the reaction [[[Dexamethasone co-treated with TNFSF11 protein] results in increased osteoclast differentiation] which results in increased abundance of the compound], in Bone Marrow, Monocytes, Cells, Cultured, Intracellular Space (PMID 39393751)
- toxoflavin analog inhibits the reaction [[[Dexamethasone co-treated with TNFSF11 protein] results in increased osteoclast differentiation] which results in increased abundance of the compound], in Bone Marrow, Monocytes, Cells, Cultured, Intracellular Space (PMID 39393751)
- [TLR4 protein affects the abundance of the compound] which affects p38MAPK cascade, in Macrophages, Cell Line (PMID 24447977)
- the compound results in decreased positive regulation of angiogenesis, in Endothelial Progenitor Cells, Cells, Cultured (PMID 23723366)
- Cyclosporine inhibits the reaction [the compound results in decreased positive regulation of ATP biosynthetic process], in Liver (PMID 26884717)
- the compound results in decreased positive regulation of ATP biosynthetic process, in Liver (PMID 26884717)
- the compound promotes the reaction [dibromoacetonitrile results in increased positive regulation of autophagy], in Hippocampus, Neurons, Cell Line (PMID 38065397)
- the compound affects the reaction [Humic Substances affects positive regulation of I-kappaB kinase/NF-kappaB signaling], in Macrophages, Cell Line (PMID 24239652)
- [Acetylcysteine results in decreased abundance of the compound] inhibits the reaction [Lipopolysaccharides promotes the reaction [Polystyrenes results in increased positive regulation of inflammatory response]], in RAW 264.7 Cells (PMID 35833596)
- [Acetylcysteine results in decreased abundance of the compound] inhibits the reaction [Polystyrenes promotes the reaction [Lipopolysaccharides results in increased positive regulation of inflammatory response]], in RAW 264.7 Cells (PMID 35833596)
- the compound affects positive regulation of JNK cascade, in Aorta, Endothelial Cells, Cell Line (PMID 23603059)
- sodium arsenite promotes the reaction [the compound affects positive regulation of JNK cascade], in Aorta, Endothelial Cells, Cell Line (PMID 23603059)
- Cyclosporine inhibits the reaction [the compound results in increased positive regulation of mitochondrial membrane permeability involved in apoptotic process], in Mitochondria, Liver (PMID 26884717)
- the compound results in increased positive regulation of mitochondrial membrane permeability involved in apoptotic process, in Mitochondria, Liver (PMID 26884717)
- [Acetylcysteine results in decreased abundance of the compound] inhibits the reaction [Lipopolysaccharides promotes the reaction [Polystyrenes results in increased positive regulation of necroptotic process]], in RAW 264.7 Cells (PMID 35833596)
- [Acetylcysteine results in decreased abundance of the compound] inhibits the reaction [Polystyrenes promotes the reaction [Lipopolysaccharides results in increased positive regulation of necroptotic process]], in RAW 264.7 Cells (PMID 35833596)
- the compound results in increased positive regulation of NLRP3 inflammasome complex assembly, in Blood Vessels, Endothelial Cells, Cell Line, Tumor (PMID 27783111)
- [Acetylcysteine results in decreased abundance of the compound] inhibits the reaction [ginsenoside Rg1 results in increased positive regulation of oxidative stress-induced intrinsic apoptotic signaling pathway], in Blastocyst (PMID 28371286)
- [Acetylcysteine results in decreased abundance of the compound] inhibits the reaction [Lipopolysaccharides promotes the reaction [Polystyrenes results in increased positive regulation of p38MAPK cascade]], in RAW 264.7 Cells (PMID 35833596)
- [Acetylcysteine results in decreased abundance of the compound] inhibits the reaction [Polystyrenes promotes the reaction [Lipopolysaccharides results in increased positive regulation of p38MAPK cascade]], in RAW 264.7 Cells (PMID 35833596)
- the compound promotes the reaction [Hydrogen Peroxide results in increased positive regulation of programmed necrotic cell death], in Cell Line, Testis, Leydig Cells (PMID 35112789)
- Cyclosporine inhibits the reaction [the compound results in increased positive regulation of protein targeting to mitochondrion], in Mitochondria, Liver (PMID 26884717)
- Cyclosporine inhibits the reaction [[the compound results in increased positive regulation of protein targeting to mitochondrion] which affects the localization of TRP53 protein], in Mitochondria, Liver (PMID 26884717)
- the compound results in increased positive regulation of protein targeting to mitochondrion, in Mitochondria, Liver (PMID 26884717)
- [the compound results in increased positive regulation of protein targeting to mitochondrion] which affects the localization of TRP53 protein, in Mitochondria, Liver (PMID 26884717)
- [2,2',4,4'-tetrabromodiphenyl ether results in increased positive regulation of reactive oxygen species biosynthetic process] which results in increased abundance of the compound, in Leydig Cells, Cell Line, Tumor (PMID 35135005)
- Acetylcysteine inhibits the reaction [[Lipopolysaccharides results in increased positive regulation of reactive oxygen species biosynthetic process] which results in increased abundance of the compound], in RAW 264.7 Cells (PMID 34029560)
- apilimod inhibits the reaction [[N-Formylmethionine Leucyl-Phenylalanine results in increased positive regulation of reactive oxygen species biosynthetic process] which results in increased abundance of the compound], in Femur, Tibia, Bone Marrow, Neutrophils (PMID 28779020)
- [beta-N-methylamino-L-alanine results in increased positive regulation of reactive oxygen species biosynthetic process] which results in increased abundance of the compound, in Frontal Lobe, Neurons, Cells, Cultured, Mitochondria (PMID 33153477)
- [Chloroquine results in increased positive regulation of reactive oxygen species biosynthetic process] which results in increased abundance of the compound, in Ganglia, Spinal, Cell Line, Tumor (PMID 29402411)
- [Dust results in increased positive regulation of reactive oxygen species biosynthetic process] which results in increased abundance of the compound, in Microglia, Cell Line (PMID 30859215)
- epigallocatechin gallate inhibits the reaction [[Chloroquine results in increased positive regulation of reactive oxygen species biosynthetic process] which results in increased abundance of the compound], in Ganglia, Spinal, Cell Line, Tumor (PMID 29402411)
- epigallocatechin gallate inhibits the reaction [[p-Methoxy-N-methylphenethylamine results in increased positive regulation of reactive oxygen species biosynthetic process] which results in increased abundance of the compound], in Ganglia, Spinal, Cell Line, Tumor (PMID 29402411)
- ethyl pyruvate inhibits the reaction [[Dust results in increased positive regulation of reactive oxygen species biosynthetic process] which results in increased abundance of the compound], in Microglia, Cell Line (PMID 30859215)
- ferrostatin-1 inhibits the reaction [[mono-(2-ethylhexyl)phthalate results in increased positive regulation of reactive oxygen species biosynthetic process] which results in increased abundance of the compound], in Leydig Cells, Cells, Cultured (PMID 34863575)
- ferrostatin-1 inhibits the reaction [[mono-(2-ethylhexyl)phthalate results in increased positive regulation of reactive oxygen species biosynthetic process] which results in increased abundance of the compound], in Sertoli Cells, Cells, Cultured (PMID 34863575)
- harpagoside inhibits the reaction [[AGT protein alternative form results in increased positive regulation of reactive oxygen species biosynthetic process] which results in increased abundance of the compound], in Blood-Brain Barrier, Endothelial Cells, Cell Line (PMID 34486189)
- HIF1A gene mutant form inhibits the reaction [[mono-(2-ethylhexyl)phthalate results in increased positive regulation of reactive oxygen species biosynthetic process] which results in increased abundance of the compound], in Leydig Cells, Cells, Cultured (PMID 34863575)
- HIF1A gene mutant form inhibits the reaction [[mono-(2-ethylhexyl)phthalate results in increased positive regulation of reactive oxygen species biosynthetic process] which results in increased abundance of the compound], in Sertoli Cells, Cells, Cultured (PMID 34863575)
- HMGB1 affects the reaction [[Dust results in increased positive regulation of reactive oxygen species biosynthetic process] which results in increased abundance of the compound], in Microglia, Cell Line (PMID 30859215)
- [[lead acetate results in increased abundance of Lead] which results in increased positive regulation of reactive oxygen species biosynthetic process] which results in increased abundance of the compound, in Microglia, Cell Line, Mitochondria (PMID 36308466)
- [Lipopolysaccharides results in increased positive regulation of reactive oxygen species biosynthetic process] which results in increased abundance of the compound, in RAW 264.7 Cells (PMID 25753845, 34029560)
- [Lipopolysaccharides results in increased positive regulation of reactive oxygen species biosynthetic process] which results in increased abundance of the compound, in Microglia, Cell Line (PMID 23000519, 36671029)
- MitoTEMPO inhibits the reaction [[[lead acetate results in increased abundance of Lead] which results in increased positive regulation of reactive oxygen species biosynthetic process] which results in increased abundance of the compound], in Microglia, Cell Line, Mitochondria (PMID 36308466)
- [mono-(2-ethylhexyl)phthalate results in increased positive regulation of reactive oxygen species biosynthetic process] which results in increased abundance of the compound, in Leydig Cells, Cells, Cultured (PMID 34863575)
- [mono-(2-ethylhexyl)phthalate results in increased positive regulation of reactive oxygen species biosynthetic process] which results in increased abundance of the compound, in Sertoli Cells, Cells, Cultured (PMID 34863575)
- morroniside inhibits the reaction [[Lipopolysaccharides results in increased positive regulation of reactive oxygen species biosynthetic process] which results in increased abundance of the compound], in RAW 264.7 Cells (PMID 34029560)
- [Nanotubes, Carbon results in increased positive regulation of reactive oxygen species biosynthetic process] which results in increased abundance of the compound, in Pleural Cavity (PMID 34086969)
- [N-Formylmethionine Leucyl-Phenylalanine results in increased positive regulation of reactive oxygen species biosynthetic process] which results in increased abundance of the compound, in Femur, Tibia, Bone Marrow, Neutrophils (PMID 28779020)
- nuciferine inhibits the reaction [[TNFSF11 protein results in increased positive regulation of reactive oxygen species biosynthetic process] which results in increased abundance of the compound], in RAW 264.7 Cells (PMID 39548856)
- [[Particulate Matter results in increased abundance of Arsenic] which results in increased positive regulation of reactive oxygen species biosynthetic process] which results in increased abundance of the compound, in RAW 264.7 Cells (PMID 32007923)
- [[Particulate Matter results in increased abundance of Cobalt] which results in increased positive regulation of reactive oxygen species biosynthetic process] which results in increased abundance of the compound, in RAW 264.7 Cells (PMID 32007923)
- [[Particulate Matter results in increased abundance of Copper] which results in increased positive regulation of reactive oxygen species biosynthetic process] which results in increased abundance of the compound, in RAW 264.7 Cells (PMID 32007923)
- [[Particulate Matter results in increased abundance of Iron] which results in increased positive regulation of reactive oxygen species biosynthetic process] which results in increased abundance of the compound, in RAW 264.7 Cells (PMID 32007923)
- [[Particulate Matter results in increased abundance of Manganese] which results in increased positive regulation of reactive oxygen species biosynthetic process] which results in increased abundance of the compound, in RAW 264.7 Cells (PMID 32007923)
- [[Particulate Matter results in increased abundance of Titanium] which results in increased positive regulation of reactive oxygen species biosynthetic process] which results in increased abundance of the compound, in RAW 264.7 Cells (PMID 32007923)
- [p-Methoxy-N-methylphenethylamine results in increased positive regulation of reactive oxygen species biosynthetic process] which results in increased abundance of the compound, in Ganglia, Spinal, Cell Line, Tumor (PMID 29402411)
- protosappanin A inhibits the reaction [[Lipopolysaccharides results in increased positive regulation of reactive oxygen species biosynthetic process] which results in increased abundance of the compound], in Microglia, Cell Line (PMID 23000519)
- [Resveratrol results in decreased positive regulation of reactive oxygen species biosynthetic process] which results in decreased abundance of the compound, in Hematopoietic Stem Cells (PMID 23124026)
- spinasterol inhibits the reaction [[Lipopolysaccharides results in increased positive regulation of reactive oxygen species biosynthetic process] which results in increased abundance of the compound], in Microglia, Cell Line (PMID 36671029)
- stigmast-7-enol inhibits the reaction [[Lipopolysaccharides results in increased positive regulation of reactive oxygen species biosynthetic process] which results in increased abundance of the compound], in Microglia, Cell Line (PMID 36671029)
- [tert-butylphenyl diphenyl phosphate results in increased positive regulation of reactive oxygen species biosynthetic process] which results in increased abundance of the compound, in Leydig Cells, Cell Line, Tumor (PMID 35135005)
- theaflavin-3,3'-digallate inhibits the reaction [[TNFSF11 protein results in increased positive regulation of reactive oxygen species biosynthetic process] which results in increased abundance of the compound], in Femur, Tibia, Bone Marrow, Macrophages, Cells, Cultured (PMID 32694992)
- [theaflavin-3,3'-digallate results in increased expression of NFE2L2 protein] inhibits the reaction [[TNFSF11 protein results in increased positive regulation of reactive oxygen species biosynthetic process] which results in increased abundance of the compound], in Femur, Tibia, Bone Marrow, Macrophages, Cells, Cultured (PMID 32694992)
- [TNFSF11 protein results in increased positive regulation of reactive oxygen species biosynthetic process] which results in increased abundance of the compound, in RAW 264.7 Cells (PMID 39548856)
- [tri-(2-chloroisopropyl)phosphate results in increased positive regulation of reactive oxygen species biosynthetic process] which results in increased abundance of the compound, in Leydig Cells, Cell Line, Tumor (PMID 35135005)
- [triphenyl phosphate results in increased positive regulation of reactive oxygen species biosynthetic process] which results in increased abundance of the compound, in Leydig Cells, Cell Line, Tumor (PMID 35135005)
- [tris(1,3-dichloro-2-propyl)phosphate results in increased positive regulation of reactive oxygen species biosynthetic process] which results in increased abundance of the compound, in Leydig Cells, Cell Line, Tumor (PMID 35135005)
- Ursolic Acid inhibits the reaction [[Lipopolysaccharides results in increased positive regulation of reactive oxygen species biosynthetic process] which results in increased abundance of the compound], in RAW 264.7 Cells (PMID 25753845)
- [Vehicle Emissions results in increased positive regulation of reactive oxygen species biosynthetic process] which results in increased abundance of the compound, in RAW 264.7 Cells (PMID 32007923)
- 1,2-bis(2-aminophenoxy)ethane-N,N,N',N'-tetraacetic acid inhibits the reaction [[[lead acetate results in increased abundance of Lead] which results in increased positive regulation of reactive oxygen species metabolic process] which results in increased abundance of the compound], in Microglia, Cell Line (PMID 36308466)
- [6-hydroxy-2,5,7,8-tetramethylchroman-2-carboxylic acid results in increased positive regulation of reactive oxygen species metabolic process] which results in decreased abundance of the compound, in Osteoblasts, Cell Line (PMID 21381053)
- [Acetylcysteine results in increased positive regulation of reactive oxygen species metabolic process] which results in decreased abundance of the compound, in Spermatocytes, Cell Line (PMID 25633853)
- [Acetylcysteine results in increased positive regulation of reactive oxygen species metabolic process] which results in decreased abundance of the compound, in Microglia, Cell Line, Transformed (PMID 33961949)
- [Carotenoids results in increased positive regulation of reactive oxygen species metabolic process] which results in decreased abundance of the compound, in Ovary (PMID 29205955)
- [Curcumin results in increased positive regulation of reactive oxygen species metabolic process] which results in decreased abundance of the compound, in Ovary (PMID 29205955)
- [Gallic Acid results in increased positive regulation of reactive oxygen species metabolic process] which results in decreased abundance of the compound, in Ovary (PMID 29205955)
- [Proanthocyanidins results in increased positive regulation of reactive oxygen species metabolic process] which results in decreased abundance of the compound, in Ovary (PMID 29205955)
- Cyclosporine inhibits the reaction [the compound results in increased positive regulation of release of cytochrome c from mitochondria], in Mitochondria, Liver (PMID 26884717)
- the compound results in increased positive regulation of release of cytochrome c from mitochondria, in Mitochondria, Liver (PMID 26884717)
- [[Cadmium Chloride results in increased abundance of Cadmium] which results in increased positive regulation of response to endoplasmic reticulum stress] which results in increased abundance of the compound, in Spermatocytes, Cell Line (PMID 37261864)
- [cordycepin results in increased abundance of the compound] which results in increased programmed cell death in response to reactive oxygen species, in Leydig Cells, Cell Line, Tumor (PMID 26303320)
- [shikonin results in increased abundance of the compound] which results in increased programmed necrotic cell death, in NIH 3T3 Cells (PMID 23261677)
- [TLR4 protein affects the abundance of the compound] which affects protein kinase B signaling, in Macrophages, Cell Line (PMID 24447977)
- [1,2-dibromo-4-(1,2-dibromoethyl)cyclohexane affects reactive oxygen species biosynthetic process] which results in increased abundance of the compound, in RAW 264.7 Cells (PMID 31696622)
- Butylated Hydroxytoluene inhibits the reaction [[perfluorooctane sulfonic acid results in increased reactive oxygen species biosynthetic process] which results in increased abundance of the compound], in Astrocytes (PMID 33812015)
- Butylated Hydroxytoluene inhibits the reaction [[perfluorooctanoic acid results in increased reactive oxygen species biosynthetic process] which results in increased abundance of the compound], in Astrocytes (PMID 33812015)
- [Dextroamphetamine results in increased reactive oxygen species biosynthetic process] which results in increased abundance of the compound, in Prefrontal Cortex, Mitochondria (PMID 31760073)
- [Dextroamphetamine results in increased reactive oxygen species biosynthetic process] which results in increased abundance of the compound, in Prefrontal Cortex, Cytosol (PMID 31760073)
- EPHX1 protein affects the reaction [[Methamphetamine results in increased reactive oxygen species biosynthetic process] which results in increased abundance of the compound], in Corpus Striatum (PMID 31422080)
- [Ethinyl Estradiol affects reactive oxygen species biosynthetic process] which results in increased abundance of the compound, in Oocytes, Intracellular Space (PMID 31931096)
- [fluorene-9-bisphenol results in increased reactive oxygen species biosynthetic process] which results in increased abundance of the compound, in Oocytes (PMID 31082581)
- [Formaldehyde co-treated with diisononyl phthalate] promotes the reaction [[OVAL protein results in increased reactive oxygen species biosynthetic process] which results in increased abundance of the compound], in Lung (PMID 29758289)
- [Hydrogen Peroxide affects reactive oxygen species biosynthetic process] which results in increased abundance of the compound, in RAW 264.7 Cells (PMID 31696622)
- IDO1 protein affects the reaction [[Dextroamphetamine results in increased reactive oxygen species biosynthetic process] which results in increased abundance of the compound], in Prefrontal Cortex, Mitochondria (PMID 31760073)
- IDO1 protein affects the reaction [[Dextroamphetamine results in increased reactive oxygen species biosynthetic process] which results in increased abundance of the compound], in Prefrontal Cortex, Cytosol (PMID 31760073)
- [Lithium Chloride results in increased abundance of Lithium] inhibits the reaction [[Dextroamphetamine results in increased reactive oxygen species biosynthetic process] which results in increased abundance of the compound], in Prefrontal Cortex, Mitochondria (PMID 31760073)
- [Lithium Chloride results in increased abundance of Lithium] inhibits the reaction [[Dextroamphetamine results in increased reactive oxygen species biosynthetic process] which results in increased abundance of the compound], in Prefrontal Cortex, Cytosol (PMID 31760073)
- Melatonin inhibits the reaction [[Ethinyl Estradiol affects reactive oxygen species biosynthetic process] which results in increased abundance of the compound], in Oocytes, Intracellular Space (PMID 31931096)

Compound: Reactive Oxygen Species (MeSH D017382)
